Gata4: innate immunity interactions
Curated in InnateDB. Organism: Mus musculus.

- Eed physically associates with Gata4 (physical association). coimmunoprecipitation, stem cell, embryo, PMID 24457600
- Gata4 physically associates with CTNNA3 promoter (physical association). coimmunoprecipitation, PMID 15302915
- Gata4 physically associates with Cdk4 promoter (physical association; Cdk4 DNA). chromatin immunoprecipitation assay, heart ventricle, PMID 24858909
- Gata4 physically associates with Ctnna3 promoter (physical association; Ctnna3 DNA). chromatin immunoprecipitation assay, cardiac muscle cell, cardic muscle, PMID 15302915
- Gata4 physically associates with Med1 (physical association). pull down, PMID 11724781
- Tbx5 physically associates with Gata4 (physical association). anti bait coimmunoprecipitation, heart ventricle, PMID 24858909